Caption: Contributions of macrophage and adipocyte TF signaling to obesity and insulin resistance. In adipocytes, FVIIa inhibits both basal and insulin-mediated activation of Akt through a mechanism that requires the TF cytoplasmic domain. Suppression of Akt activity increases insulin resistance and decreases adiponectin synthesis by adipocytes. Reduced systemic levels of adiponectin further blunt insulin signaling and additionally inhibits AMPK and PPARα pathways of energy expenditure and β-oxidation, causing obesity. PAR2 is known to suppress AMPK in a manner dependent on β-arrestin recruitment, and this receptor may therefore contribute to the TF–FVIIa signaling pathway through this specific link. PAR2 may also have an opposing effect through G protein–mediated activation of AMPK in the absence of β-arrestin. In adipose tissue, TF–FVIIa–PAR2 signaling may regulate macrophage recruitment and/or retention via phosphorylation-dependent crosstalk between integrins and the cytoplasmic domain of TF. TF–FVIIa–PAR2 signaling and/or TF–integrin interactions activate and sustain M1 polarization of ATMs, contributing to insulin resistance.
Paper: Inflammation, obesity, and thrombosis. Fahumiya Samad, et al. Blood. 2013 Nov 14;122(20):3415-3422. PMC3829115, F2
Pathway figure: Contributions of macrophage and adipocyte TF signaling to obesity and insulin resistance
